Relations of Homo sapiens DAP3 in PhosphoSitePlus, through Pathway Commons

DAP3 has its phosphorylation controlled by PRKACA [PMID 18227431, 21406692]; PRKCD [PMID 18227431, 23749302, 25159151].